Ntrk2
Organism: Rattus norvegicus
Protein name: BDNF/NT-3 growth factors receptor

Ligands in cell-cell communication lists:
- Bdnf (Neurotrophic factor BDNF precursor form): listed by ConnectomeDB2025; PMID 7644540, 7679912, 9312147
- Ntf3 (Neurotrophin-3): listed by ConnectomeDB2025; inferred from the human pair; PMID 8621424
- Ntf4 (Neurotrophin-4): listed by ConnectomeDB2025; inferred from the human pair; PMID 11855816, 7679912